Differentially expressed proteins of the fatty acid metabolic pathway in ovarian cancer
Deregulated Metabolic Pathways in Ovarian Cancer: Cause and Consequence. Roopak Murali, et al. Metabolites. 2023 Apr;13(4). PMC10141515, F7

Differentially expressed proteins of the fatty acid metabolic pathway in ovarian cancer. Schematic representation of fatty acid metabolic pathway in ovarian cancer and highlight of key differentially regulated genes (SCD1/FADS2; overexpressed, FASN; underexpressed, ACL/ACC; overexpressed). Boxplot derived from TGCA expression datasets with tumor (red) and control (gray). * Represents statistical significance of p < 0.05.

Candidate Homo sapiens genes, from OCR of the figure and alias matching: SCD, FADS2, RAPSN, FASN, ACACA, BMS1, ACACB, ACLY
